Organism: Aeromonas hydrophila subsp. hydrophila (strain ATCC 7966 / DSM 30187 / BCRC 13018 / CCUG 14551 / JCM 1027 / KCTC 2358 / NCIMB 9240 / NCTC 8049)

Member: Phosphate acyltransferase, gene plsX (AHA_2248), UniProt A0KKH1, EC 2.3.1.274
  a fatty acyl-[ACP] + phosphate = an acyl phosphate + holo-[ACP] [RHEA:42292]
  Location: Cytoplasm
  Function: Catalyzes the reversible formation of acyl-phosphate (acyl-PO(4)) from acyl-[acyl-carrier-protein] (acyl-ACP). This enzyme utilizes acyl-ACP as fatty acyl donor, but not acyl-CoA.
  Evidence for the pathway: by sequence model

Pathway: phospholipid metabolism (lipid metabolism) in Aeromonas hydrophila subsp. hydrophila (strain ATCC 7966 / DSM 30187 / BCRC 13018 / CCUG 14551 / JCM 1027 / KCTC 2358 / NCIMB 9240 / NCTC 8049).
